A compound

Properties
  Formula: C12H21NO2
  Exact mass: 211.1572
  Mol weight: 211.30

Classification
  Phytochemical compounds > Alkaloids > Alkaloids derived from lysine > Indolizidine alkaloids

Name of this compound: Elaeokanine C
KEGG compound C10592

Cross-references
  CAS: 33023-03-9
  PubChem: 12775
  ChEBI: 4766
  KNApSAcK: C00002337
  J-GLOBAL: J244.597B
